CDC4
Saccharomyces cerevisiae S288C, Gene Ontology annotations (SGD)

Regulator gene: S000001885, SCF ubiquitin ligase complex subunit CDC4

Targets (1):
- ASH1 (S000001668), DNA-binding transcription repressor ASH1: target of ubiquitin protein ligase activity, mutant phenotype, PMID 21098119
